L-Ribulose
KEGG compound C00508
Also called: L-erythro-Pentulose; L-Arabinoketose; L-Arabinulose; L-Riboketose

[Properties]
* Formula: C5H10O5
* Exact mass: 150.0528
* Mol weight: 150.13

[Reactions]
* L-Arabinose <=> L-Ribulose (R01761, EC 5.3.1.4)
* ATP + L-Ribulose <=> ADP + L-Ribulose 5-phosphate (R02439, EC 2.7.1.16)
* L-Arabitol + NAD+ <=> L-Ribulose + NADH + H+ (R02441, EC 1.1.1.13)
* beta-L-Arabinopyranose <=> L-Ribulose (R12991, EC 5.3.1.4)

[Pathways]
* Pentose and glucuronate interconversions (map00040)
* Metabolic pathways (map01100)

[Classification]
* Compounds with biological roles > Carbohydrates > Monosaccharides > Ketoses

[Cross-references]
* CAS: 2042-27-5
* PubChem: 3791
* KNApSAcK: C00019634
* PDB-CCD: 34V[PDBj] RUU[PDBj]
* NIKKAJI: J14.173I
